Reaction: L-alanine (MNXM1105732) [side 1] + 2 Na(+) (MNXM27) [side 1] + chloride (MNXM735978) [side 1] = L-alanine (MNXM1105732) [side 2] + 2 Na(+) (MNXM27) [side 2] + chloride (MNXM735978) [side 2]
Mass and charge balanced. Transport between compartments.
Compounds:
- L-alanine (MNXM1105732; chebi:57972), C3H7NO2, charge 0, SMILES C[C@H]([NH3+])C(=O)[O-]
- Na(+) (MNXM27; chebi:29101), Na, charge 1, SMILES [Na+]
- chloride (MNXM735978; chebi:17996), Cl, charge -1, SMILES [Cl-]

The same reaction in each source database:
- BiGG: L-Alanine [cytosol] + Chloride [cytosol] + 2 Sodium [cytosol] = L-Alanine [extracellular] + Chloride [extracellular] + 2 Sodium [extracellular]
- Rhea: L-alanine(out) + chloride(out) + 2 Na(+)(out) = L-alanine(in) + chloride(in) + 2 Na(+)(in)
- VMH: 2 Sodium [extracellular] + L-alanine [extracellular] + Chloride [extracellular] => 2 Sodium [cytosol] + L-alanine [cytosol] + Chloride [cytosol]

Names: Transport of L-Alanine into the intestinal cells by ATB0 transporter

Source identifiers: BiGG ALAATB0tc, Rhea 71311, VMH ALAATB0tc
MetaNetX MNXR95681
